FAM151B (Homo sapiens): relations recorded in Comparative Toxicogenomics Database
Pathway Commons computed the links between genes from records about chemicals. Many just mean that two genes share a chemical or a treatment in the cited papers.

FAM151B has its expression controlled by TGFB1 [PMID 30165855].
FAM151B is affected by 17beta-estradiol [PMID 22574217, 30165855]; 2-palmitoylglycerol [PMID 37199045]; 4,4'-sulfonyldiphenol [PMID 27685785]; N(alpha)-methyl-L-tryptophan [PMID 31054353]; acrylamide [PMID 32763439]; bisphenol A [PMID 27685785]; clothianidin [PMID 31626844]; sunitinib [PMID 31533062].